Mir146b (MGI:MGI:3629945)
Organism: Mus musculus
Type: Gene Ontology causal activity model

Annotated activities:
- Mir146b acts causally upstream of or within cellular response to lipopolysaccharide [direct assay: PMID 21247879]
- Mir146b acts causally upstream of or within myelination [direct assay: PMID 20805985]
- Mir146b acts causally upstream of or within response to oxygen levels [direct assay: PMID 18723672]
- Mir146b acts causally upstream of or within sensory perception of sound [expression pattern: PMID 23646144]
- Mir146b acts causally upstream of or within cellular response to tumor necrosis factor [direct assay: PMID 19188425]